Fgfr1
Organism: Rattus norvegicus
Protein name: Fibroblast growth factor receptor 1

Receptors in cell-cell communication lists:
- Nrp1 (Neuropilin-1): listed by ConnectomeDB2025; PMID 15695515